Phosphatidylinositol:ceramide inositolphosphotransferase (gene SLS1, UniProt B3A0L9, HMDBP12110); also called TbSLS1, Inositol-phosphorylceramide synthase, Sphingolipid synthase, IPC synthase

Organism: Trypanosoma brucei brucei
EC: 2.7.8.-, 2.7.8.27
Specific function: Bidirectional lipid inositolphosphotransferase capable of converting phosphatidylinositol (PI) and ceramide to inositol-phosphorylceramide (IPC) and diacylglycerol (DAG) and vice versa. Direction is dependent on the relative concentrations of DAG and ceramide as phosphoinositol acceptors. Essential for viability of the pathogenic bloodstream stage of this human protozoan parasite and, consequently, can be considered as potential drug target.
Domains: PAP2_C (PF14360)

Associated metabolites
Diacylglycerol

Gene Ontology
Biological process: sphingolipid metabolic process
Cellular component: integral to membrane
Molecular function: kinase activity

References
PMID 20457606, PMID 18699867